# ACVR1C+ACVR2B
Organism: Homo sapiens
Identifier: complex of Q13705_Q8NER5

Regulation collected from pathway and interaction resources:
- GDF3 (Growth/differentiation factor 3) acts on ACVR1C+ACVR2B [Cellinker, ICELLNET; PMID 17287255, 18480259, 22354277, 22710174, 27481709]
- INHBA+INHBB complex acts on ACVR1C+ACVR2B [CellChatDB, CellPhoneDB, ICELLNET; PMID 22991378, 2457849, 8622651, 8721982]
- NODAL (Nodal homolog) activates ACVR1C+ACVR2B [HPMR, ICELLNET, KEGG-MEDICUS; PMID 11952836, 12606401, 17287255, 17878607]
- GDF1 (Embryonic growth/differentiation factor 1) acts on ACVR1C+ACVR2B [Cellinker, ICELLNET; PMID 17287255, 22710174, 27481709]
- INHBB (Inhibin beta B chain) acts on ACVR1C+ACVR2B [CellChatDB, ICELLNET; PMID 8622651, 8721982]
- Signalling regulators without a cited paper, each inhibits ACVR1C+ACVR2B: BAMBI [CellChatDB-cofactors]
- Signalling regulators without a cited paper, each acts on ACVR1C+ACVR2B: INHA, INHA+INHBA, INHA+INHBB [CellPhoneDB]; INHBC, INHBE [CellChatDB]
- Signalling regulators without a cited paper, each activates ACVR1C+ACVR2B: INHBA [KEGG-MEDICUS]

Intercellular roles and location: cell surface, extracellular, plasma membrane, plasma membrane transmembrane, receptor, transmembrane